Thermodynamics of the reactions of 4-aminobenzoate synthase (EC 4.-), NIST TECRDB

chorismate(aq) + ammonia(aq) = 4-amino-4-deoxychorismate(aq) + H2O(l)
  Anderson K.S.; Kati W.M.; Ye Q.-Z.; Liu J.; Walsh C.T.; Benesi A.J.; Johnson K.A.; J. Am. Chem. Soc.; 113 3198 (1991). Method: HPLC. Buffer: Tris (0.050 M).
  - K' 6.1, T 310.15 K, pH 8.6, rating B